H4C8 (Homo sapiens): relations recorded in Comparative Toxicogenomics Database
This database curates links between chemicals and genes. Its gene-to-gene pairs are inferred by rule, often only because both genes are linked to the same chemical, so the cited papers may not show a direct effect.

H4C8 has its expression controlled by INS [PMID 28628672]; PIK3CA [PMID 20453058].
H4C8 has its state changed by AHCY [PMID 17698632, 18487201]; ALDH1A1 [PMID 17079450, 27793605]; ALDH1A2 [PMID 10862743, 12547725, 16166285, 16368932, 16818722, 16982809 and 4 more]; ALDH1A3 [PMID 16207763, 16836633, 17079450, 17473173, 17526768, 18831967 and 1 more]; AQP7 [PMID 11972053, 32406909]; AQP9 [PMID 11972053, 19341753, 32406909]; AS3MT [PMID 28537708, 32406909]; CES1 [PMID 15657354, 18499340]; CTSL [PMID 23968587, 32406909]; CYP26A1 [PMID 17079450, 18059332]; CYP26B1 [PMID 17079450, 29379198]; DDC [PMID 11445284, 17698632]; FLOT1 [PMID 22669515, 25895662]; FLOT2 [PMID 22669515, 25895662]; GH1 [PMID 17311540, 17324600, 17698632]; GSTO1 [PMID 16930657, 32406909]; HCAR2 [PMID 16386710, 17079450]; HCAR3 [PMID 16386710, 17079450]; HMOX1 [PMID 17079450, 21660147]; IL1B [PMID 15382119]; MTHFR [PMID 7647779, 17698632, 19646848]; OGA; PNP [PMID 12928150, 19248796, 32406909]; PPARG [PMID 17079450]; PTGDS [PMID 16386710, 17079450].
H4C8 has its state changed by PTGS1 [PMID 16386710, 17079450]; RDH10 [PMID 16982809, 17079450]; SDR16C5 [PMID 17079450, 27793605]; SELENBP1 [PMID 15964820, 29255262]; SLC28A1 [PMID 17698632, 19139132]; SLCO1B1 [PMID 16479312, 32406909]; TNF.
H4C8 is affected by (+)-catechin [PMID 24763279]; 1-chloro-2,4-dinitrobenzene [PMID 29267982]; 17beta-estradiol [PMID 16489025, 22217510]; 2,3,7,8-tetrachlorodibenzodioxine [PMID 16489025, 19056653, 20106945, 21632981]; 3-isobutyl-1-methyl-7H-xanthine [PMID 28628672]; 4,4'-sulfonyldiphenol [PMID 28628672]; 5-aza-2'-deoxycytidine [PMID 15657354]; 5-azacytidine [PMID 17698632]; 9-cis-retinoic acid [PMID 15964820]; Arsenic Trioxide [PMID 22521957]; BKM120 [PMID 36139627]; CGP 52608 [PMID 28238834]; Copper [PMID 20971185]; Enterolactone [PMID 19167446]; Lactic Acid [PMID 30851411]; N(alpha)-methyl-L-tryptophan [PMID 31054353]; N-Nitrosopyrrolidine [PMID 32234424]; N-benzyloxycarbonyl-L-leucyl-L-leucyl-L-leucinal [PMID 15857753]; N-methyl-4-phenylpyridinium [PMID 24810058]; Salmeterol xinafoate [PMID 15531761]; T-2 toxin [PMID 34581912]; Zinc deficiency [PMID 18593933]; acetylsalicylic acid [PMID 16893520]; aflatoxin B1 [PMID 27153756]; aflatoxin M1 [PMID 30928695].
H4C8 is affected by all-trans-retinoic acid [PMID 7501971, 16613989, 16845368, 17079450, 17185360, 17428788 and 6 more]; aminoglutethimide [PMID 26102013]; amiodarone [PMID 19774075]; aristolochic acid A [PMID 33212167]; arsenite(3-) [PMID 32406909]; benzo[a]pyrene [PMID 20106945, 20127859, 21632981, 22316170]; berberine [PMID 27311644]; bisphenol A [PMID 29275510, 36347119]; bisphenol F [PMID 28628672]; budesonide [PMID 18951874]; butyric acid [PMID 15103026, 34581912]; cadmium atom [PMID 35301059]; calcitriol [PMID 21592394]; chloromethylisothiazolinone [PMID 29267982]; cinnamaldehyde [PMID 29267982]; cisplatin [PMID 27392435, 27594783]; copper(II) sulfate [PMID 19549813]; coumestrol [PMID 19167446]; crocidolite asbestos [PMID 18687144]; cyclosporin A [PMID 22147139, 27989131]; cylindrospermopsin [PMID 24921660]; dexamethasone [PMID 12070353, 15382119, 28628672]; dimethyl sulfoxide [PMID 15964820]; doxorubicin [PMID 25529476, 29803840]; entinostat [PMID 15059916].
H4C8 is affected by enzyme inhibitor [PMID 23301498]; ethanol [PMID 23378141]; fluticasone [PMID 15531761]; homocysteine [PMID 17698632]; hydrogen peroxide [PMID 18951874]; hydroquinone [PMID 23416264]; indometacin [PMID 28628672]; ivermectin [PMID 32959892]; lipopolysaccharide [PMID 15382119]; menadione [PMID 20044591]; methoxyacetic acid [PMID 15103026, 18199887]; methyl methanesulfonate [PMID 23649840]; methylarsonous acid [PMID 19732783]; mocetinostat [PMID 19215824]; nickel dichloride [PMID 16522665]; norethisterone acetate [PMID 22217510]; panobinostat [PMID 19215824]; paracetamol [PMID 29067470]; perfluorooctanoic acid [PMID 36326898]; progesterone [PMID 15857753]; propanal [PMID 26079696]; quizartinib [PMID 34665271]; ribonucleotide; silicon dioxide [PMID 23806026, 25351596, 25895662]; sodium arsenite [PMID 19732783, 34032870, 37682722].
H4C8 is affected by sodium dodecyl sulfate [PMID 31734321]; sotorasib [PMID 36139627]; testosterone [PMID 21592394]; theophylline [PMID 18951874]; thimerosal [PMID 27188386]; trametinib [PMID 36139627]; trichostatin A [PMID 12070353, 16009488, 16740727, 17330857, 17698632, 19503093]; tunicamycin [PMID 29453283]; valproic acid [PMID 15103026, 19924110]; zoledronic acid [PMID 24714768].
H4C8 is in a complex with CCNA1; CSF2; G3BP1; MGMT; PLAUR; PTEN; PTGS2; RARB; RBP1; RORA; SLC1A2; TGM2.